Relations of Homo sapiens PDE5A in KEGG, through Pathway Commons
These relations were computed from reaction records, so a cited paper may support only one of the underlying steps.

PDE5A catalyses a step that precedes the step catalysed by ACSL4; ACSM5; ACSS2; ADPGK; ASNS; ASS1; CARNS1; FBP1; HLCS; LIPT1; NADSYN1; PPCS; SEPHS1; SLC27A5.